COQ8A: pathway-derived functional interactions
Reactome functional interaction network. Organism: Homo sapiens.

- COQ8A acts on [activation, same complex, same reaction] COQ6, COQ7, COQ9.
- COQ8A acts on [activation] COQ3, COQ4, COQ5.